BioModels MODEL1008110000: Werner2005_IkappaB_kinase

Publication: PMID 16166517

This is the model described in the article:
Stimulus specificity of gene expression programs determined by temporal control of IKK activity.
by Werner SL, Barken D, Hoffmann A. Science. 2005 Sep 16;309(5742):1857-61; PMID: 16166517 , DOI= 10.1126/science.1113319
Abstract:
A small number of mammalian signaling pathways mediate a myriad of distinct physiological responses to diverse cellular stimuli. Temporal control of the signaling module that contains IkappaB kinase (IKK), its substrate inhibitor of NF-kappaB (IkappaB), and the key inflammatory transcription factor NF-kappaB can allow for selective gene activation. We have demonstrated that different inflammatory stimuli induce distinct IKK profiles, and we examined the underlying molecular mechanisms. Although tumor necrosis factor-alpha (TNFalpha)-induced IKK activity was rapidly attenuated by negative feedback, lipopolysaccharide (LPS) signaling and LPS-specific gene expression programs were dependent on a cytokine-mediated positive feedback mechanism. Thus, the distinct biological responses to LPS and TNFalpha depend on signaling pathway-specific mechanisms that regulate the temporal profile of IKK activity.
The model was implemented according to the description in the supplemental materials and by comparison to the matlab files provided by Prof. Hoffmann. It includes a delay for the induced transcription of IκBε mRNA. For the IKK input one of the randomly generated profiles was used. In its current form the model could not reproduce the time courses given in the article, as first the IKK activity profiles cannot easily be described by the same fitting functions in SBML and second the time delay limits simulation to tools, for which the current converters do not provide full SBML export.
Originally created by libAntimony v1.4 (using libSBML 3.4.1)

Compartments: cytoplasm (size 1); nucleus (size 1)

Species
- IKK: in cytoplasm; fixed
- NF-κB: symbol NFKB; in cytoplasm; initial 0
- NF-κB nucleus: symbol NFKBN; in nucleus; initial 0
- IκBα mRNA: symbol IKBAT; in cytoplasm; initial 0
- IκBα: symbol IKBA; in cytoplasm; initial 0
- IκBα nucleus: symbol IKBAN; in nucleus; initial 0
- IκBαNF-κB: symbol IKBANFKB; in cytoplasm; initial 0.07
- IκBαNF-κB nucleus: symbol IKBANFKBN; in nucleus; initial 0
- IKKIκBα: symbol IKKIKBA; in cytoplasm; initial 0
- IKKIκBαNF-κB: symbol IKKIKBANFKB; in cytoplasm; initial 0
- IκBβ mRNA: symbol IKBBT; in cytoplasm; initial 0
- IκBβ: symbol IKBB; in cytoplasm; initial 0
- IκBβ nucleus: symbol IKBBN; in nucleus; initial 0
- IκBβNF-κB: symbol IKBBNFKB; in cytoplasm; initial 0.02
- IκBβNF-κB nucleus: symbol IKBBNFKBN; in nucleus; initial 0
- IKKIκBβ: symbol IKKIKBB; in cytoplasm; initial 0
- IKKIκBβNF-κB: symbol IKKIKBBNFKB; in cytoplasm; initial 0
- IκBε mRNA: symbol IKBET; in cytoplasm; initial 0
- IκBε: symbol IKBE; in cytoplasm; initial 0
- IκBε nucleus: symbol IKBEN; in nucleus; initial 0
- IκBεNF-κB: symbol IKBENFKB; in cytoplasm; initial 0.01
- IκBεNF-κB nucleus: symbol IKBENFKBN; in nucleus; initial 0
- IKKIκBε: symbol IKKIKBE; in cytoplasm; initial 0
- IKKIκBεNF-κB: symbol IKKIKBENFKB; in cytoplasm; initial 0

Reactions
1. re1: IκBα + IKK => IKKIκBα
   rate = cytoplasm * a_c_ai * IKBA * IKK
2. re2: IκBα + NF-κB => IκBαNF-κB
   rate = cytoplasm * a_c_an * IKBA * NFKB
3. re3: IκBβ + IKK => IKKIκBβ
   rate = cytoplasm * a_c_bi * IKBB * IKK
4. re4: IκBβ + NF-κB => IκBβNF-κB
   rate = cytoplasm * a_c_bn * IKBB * NFKB
5. re5: IκBε + IKK => IKKIκBε
   rate = cytoplasm * a_c_ei * IKBE * IKK
6. re6: IκBε + NF-κB => IκBεNF-κB
   rate = cytoplasm * a_c_en * IKBE * NFKB
7. re7: IKKIκBα + NF-κB => IKKIκBαNF-κB
   rate = cytoplasm * a_c_2ain * IKKIKBA * NFKB
8. re8: IκBαNF-κB + IKK => IKKIκBαNF-κB
   rate = cytoplasm * a_c_2ani * IKBANFKB * IKK
9. re9: IKKIκBβ + NF-κB => IKKIκBβNF-κB
   rate = cytoplasm * a_c_2bin * IKKIKBB * NFKB
10. re10: IκBβNF-κB + IKK => IKKIκBβNF-κB
   rate = cytoplasm * a_c_2bni * IKBBNFKB * IKK
11. re11: IKKIκBε + NF-κB => IKKIκBεNF-κB
   rate = cytoplasm * a_c_2ein * IKKIKBE * NFKB
12. re12: IκBεNF-κB + IKK => IKKIκBεNF-κB
   rate = cytoplasm * a_c_2eni * IKBENFKB * IKK
13. re13: IκBα nucleus + NF-κB nucleus => IκBαNF-κB nucleus
   rate = nucleus * a_n_an * IKBAN * NFKBN
14. re14: IκBβ nucleus + NF-κB nucleus => IκBβNF-κB nucleus
   rate = nucleus * a_n_bn * IKBBN * NFKBN
15. re15: IκBε nucleus + NF-κB nucleus => IκBεNF-κB nucleus
   rate = nucleus * a_n_en * IKBEN * NFKBN
16. re16: IKKIκBα => IKK + IκBα
   rate = cytoplasm * d_c_ai * IKKIKBA
17. re17: IκBαNF-κB => IκBα + NF-κB
   rate = cytoplasm * d_c_an * IKBANFKB
18. re18: IKKIκBβ => IKK + IκBβ
   rate = cytoplasm * d_c_bi * IKKIKBB
19. re19: IκBβNF-κB => IκBβ + NF-κB
   rate = cytoplasm * d_c_bn * IKBBNFKB
20. re20: IKKIκBε => IKK + IκBε
   rate = cytoplasm * d_c_ei * IKKIKBE
21. re21: IκBεNF-κB => IκBε + NF-κB
   rate = cytoplasm * d_c_en * IKBENFKB
22. re22: IKKIκBαNF-κB => IKKIκBα + NF-κB
   rate = cytoplasm * d_c_2ain * IKKIKBANFKB
23. re23: IKKIκBαNF-κB => IKK + IκBαNF-κB
   rate = cytoplasm * d_c_2ani * IKKIKBANFKB
24. re24: IKKIκBβNF-κB => IKKIκBβ + NF-κB
   rate = cytoplasm * d_c_2bin * IKKIKBBNFKB
25. re25: IKKIκBβNF-κB => IKK + IκBβNF-κB
   rate = cytoplasm * d_c_2bni * IKKIKBBNFKB
26. re26: IKKIκBεNF-κB => IKKIκBε + NF-κB
   rate = cytoplasm * d_c_2ein * IKKIKBENFKB
27. re27: IKKIκBεNF-κB => IKK + IκBεNF-κB
   rate = cytoplasm * d_c_2eni * IKKIKBENFKB
28. re28: IκBαNF-κB nucleus => IκBα nucleus + NF-κB nucleus
   rate = nucleus * d_n_an * IKBANFKBN
29. re29: IκBβNF-κB nucleus => IκBβ nucleus + NF-κB nucleus
   rate = nucleus * d_n_bn * IKBBNFKBN
30. re30: IκBεNF-κB nucleus => IκBε nucleus + NF-κB nucleus
   rate = nucleus * d_n_en * IKBENFKBN
31. re31: IκBα nucleus => IκBα
   rate = nucleus * ex_a * IKBAN
32. re32: IκBβ nucleus => IκBβ
   rate = nucleus * ex_b * IKBBN
33. re33: IκBε nucleus => IκBε
   rate = nucleus * ex_e * IKBEN
34. re34: NF-κB nucleus => NF-κB
   rate = nucleus * ex_n * NFKBN
35. re35: IκBαNF-κB nucleus => IκBαNF-κB
   rate = nucleus * ex_2an * IKBANFKBN
36. re36: IκBβNF-κB nucleus => IκBβNF-κB
   rate = nucleus * ex_2bn * IKBBNFKBN
37. re37: IκBεNF-κB nucleus => IκBεNF-κB
   rate = nucleus * ex_2en * IKBENFKBN
38. re38: IκBα => IκBα nucleus
   rate = cytoplasm * in_a * IKBA
39. re39: IκBβ => IκBβ nucleus
   rate = cytoplasm * in_b * IKBB
40. re40: IκBε => IκBε nucleus
   rate = cytoplasm * in_e * IKBE
41. re41: NF-κB => NF-κB nucleus
   rate = cytoplasm * in_n * NFKB
42. re42: IκBα => (nothing)
   rate = cytoplasm * pd_c_a * IKBA
43. re43: IκBβ => (nothing)
   rate = cytoplasm * pd_c_b * IKBB
44. re44: IκBε => (nothing)
   rate = cytoplasm * pd_c_e * IKBE
45. re45: IKKIκBα => IKK
   rate = cytoplasm * pd_c_2ai * IKKIKBA
46. re46: IκBαNF-κB => NF-κB
   rate = cytoplasm * pd_c_2an * IKBANFKB
47. re47: IKKIκBβ => IKK
   rate = cytoplasm * pd_c_2bi * IKKIKBB
48. re48: IκBβNF-κB => NF-κB
   rate = cytoplasm * pd_c_2bn * IKBBNFKB
49. re49: IKKIκBε => IKK
   rate = cytoplasm * pd_c_2ei * IKKIKBE
50. re50: IκBεNF-κB => NF-κB
   rate = cytoplasm * pd_c_2en * IKBENFKB
51. re51: IKKIκBαNF-κB => IKK + NF-κB
   rate = cytoplasm * pd_c_3ain * IKKIKBANFKB
52. re52: IKKIκBβNF-κB => IKK + NF-κB
   rate = cytoplasm * pd_c_3bin * IKKIKBBNFKB
53. re53: IKKIκBεNF-κB => IKK + NF-κB
   rate = cytoplasm * pd_c_3ein * IKKIKBENFKB
54. re54: IκBαNF-κB nucleus => NF-κB nucleus
   rate = nucleus * pd_n_2an * IKBANFKBN
55. re55: IκBβNF-κB nucleus => NF-κB nucleus
   rate = nucleus * pd_n_2bn * IKBBNFKBN
56. re56: IκBεNF-κB nucleus => NF-κB nucleus
   rate = nucleus * pd_n_2en * IKBENFKBN
57. re57: IκBα nucleus => (nothing)
   rate = nucleus * pd_n_a * IKBAN
58. re58: IκBβ nucleus => (nothing)
   rate = nucleus * pd_n_b * IKBBN
59. re59: IκBε nucleus => (nothing)
   rate = nucleus * pd_n_e * IKBEN
60. re60: (nothing) => IκBα
   rate = cytoplasm * ps_c_a
61. re61: (nothing) => IκBβ
   rate = cytoplasm * ps_c_b
62. re62: (nothing) => IκBε
   rate = cytoplasm * ps_c_e
63. re63: IκBα mRNA => (nothing)
   rate = cytoplasm * rd_a * IKBAT
64. re64: IκBβ mRNA => (nothing)
   rate = cytoplasm * rd_b * IKBBT
65. re65: IκBε mRNA => (nothing)
   rate = cytoplasm * rd_e * IKBET
66. re66: (nothing) => IκBα mRNA
   modifier: NF-κB nucleus (raises the rate)
   rate = nucleus * rs_an * NFKBN^3
67. re67: (nothing) => IκBε mRNA
   modifier: NF-κB nucleus
   rate = nucleus * rs_en * delay(NFKBN, IkBe_transcription_delay)^3
68. re68: (nothing) => IκBα mRNA
   rate = nucleus * rs_a
69. re69: (nothing) => IκBβ mRNA
   rate = nucleus * rs_b
70. re70: (nothing) => IκBε mRNA
   rate = nucleus * rs_e

Rules and equations
- IKK = {ikk_basal if time > t_end; otherwise {ikk_2 if time >= t3 and time <= t_end; otherwise {ikk_1 + (ikk_2 - ikk_1) * (time - t2) / dur3 if time < t3 and time > t2; otherwise {ikk_1 if time <= t2 and time >= t1; otherwise ikk_basal + (ikk_1 - ikk_basal) * time / dur1}}}}
- t1 = dur1
- t2 = dur1 + dur2
- t3 = dur1 + dur2 + dur3
- NFKBn_tot = NFKBN + IKBBNFKBN

Parameters
IkBe_transcription_delay = 45; dur1 = 120; dur2 = 15; dur3 = 60; t_end = 240; ikk_1 = 0.11; ikk_2 = 0.001; ikk_basal = 0.001; a_c_ai = 1.35; a_c_an = 30; a_c_bi = 0.36; a_c_bn = 30
a_c_ei = 0.54; a_c_en = 30; a_c_2ain = 30; a_c_2ani = 11.1; a_c_2bin = 30; a_c_2bni = 2.88; a_c_2ein = 30; a_c_2eni = 4.2; a_n_an = 30; a_n_bn = 30; a_n_en = 30; d_c_ai = 0.075
d_c_an = 6e-05; d_c_bi = 0.105; d_c_bn = 6e-05; d_c_ei = 0.105; d_c_en = 6e-05; d_c_2ain = 6e-05; d_c_2ani = 0.075; d_c_2bin = 6e-05; d_c_2bni = 0.105; d_c_2ein = 6e-05; d_c_2eni = 0.105; d_n_an = 6e-05
d_n_bn = 6e-05; d_n_en = 6e-05; ex_a = 0.012; ex_b = 0.012; ex_e = 0.012; ex_n = 0.0048; ex_2an = 0.828; ex_2bn = 0.424; ex_2en = 0.424; in_a = 0.018; in_b = 0.018; in_e = 0.018
in_n = 5.4; pd_c_a = 0.12; pd_c_b = 0.18; pd_c_e = 0.18; pd_c_2ai = 0.0018; pd_c_2an = 6e-05; pd_c_2bi = 0.0006; pd_c_2bn = 6e-05; pd_c_2ei = 0.0012; pd_c_2en = 6e-05; pd_c_3ain = 0.36; pd_c_3bin = 0.12
pd_c_3ein = 0.18; pd_n_2an = 6e-05; pd_n_2bn = 6e-05; pd_n_2en = 6e-05; pd_n_a = 0.12; pd_n_b = 0.18; pd_n_e = 0.18; ps_c_a = 0.2448; ps_c_b = 0.2448; ps_c_e = 0.2448; rd_a = 0.0168; rd_b = 0.0168
rd_e = 0.0168; rs_an = 7.92; rs_en = 0.8; rs_a = 0.0001848; rs_b = 4.272e-05; rs_e = 3.048e-05